Pathway: CTP biosynthesis via de novo pathway
Organism: Mesomycoplasma hyopneumoniae (strain J / ATCC 25934 / NCTC 10110) (Mycoplasma hyopneumoniae)

Class: Pyrimidine metabolism

Sub-pathway: UDP from UMP (UMPK route)
Step 1 of 1: Uridylate kinase, gene pyrH (MHJ_0536), UniProt Q4A9E9, EC 2.7.4.22
  UMP + ATP = UDP + ADP [RHEA:24400]
  Regulation: Inhibited by UTP.
  Location: Cytoplasm
  Evidence for the pathway: by sequence model
